Glycan: PSGP
KEGG glycan G01883
Also called: polysialoglycoprotein; (Gal)1 (GalNAc)1 (Neu5Gc)3

Properties
Mass: 1305.1
Composition: (Gal)1 (GalNAc)1 (Neu5Gc)3

Cross-references
CCSD
GlyTouCan: G37521FQ
JCGGDB: JCGG-STR009044
